Translation factors
Organism: Caenorhabditis elegans. WikiPathways WP110.
Classified as: regulatory pathway; translation pathway

Eukaryotic protein synthesis (aka translation) can be studied in C. elegans, since this species shares many more features to higher eukaryotes (as compared to yeast).

How the pathway is wired:
- (ZK1098.4 (eif-2Balpha), EIF2B2, F11A3.2 (eif-2Bdelta), ppp-1 (eif-2Bgamma), EIF2B5) -> (Y37E3.10 (eif-2alpha), EIF2S3, K04G2.1 (eif-2beta))
- efk-1 -> eft-2 (eef-2)
- (EIF2AK2, EIF2AK1, pek-1) -| (Y37E3.10 (eif-2alpha), EIF2S3, K04G2.1 (eif-2beta))
- eif-6 -| Recruitment of 60S subunit
- (iff-1, C37C3.2) -> AUG
- EIF4EBP2 -| ife-3
- m7G -> AUG

Also drawn, without a connecting line: EIF3S1; eft-4 (eef-1A.2); T05H4.6 (erfa-1); eif-3.I; eft-3 (eef-1A.1); eif-3.H; F54H12.6 (eef-1B.1); GSPT2; eif-3.G; F17C11.9 (eef-1G); eif-3.F; Y41E3.10 (eef-1B.2); eif-3.E; eif-3.D; EIF3S8; eif-3.B; egl-45; KIAA0664; H06H21.3 (eif-1.A); EIF1AY; Y54F10BM.2 (iffb-1); SUI1; EIF4A1; inf-1; EIF4B; EIF4G1; WBSCR1; EIF4G3; pab-1; PAIP1

Members (30): eef-1B.2, eif-2Balpha, eif-3.H, efk-1, eif-3.D, iffb-1, erfa-1, eef-1B.1, eif-3.E, eif-2alpha, eef-1G, eif-2Bdelta, ife-3, eif-2Bgamma, eef-2, eef-1A.1, eif-1.A, eif-3.F, iff-1, eif-3.G, eif-2beta, eif-6, eif-3.B, eif-3.I, C37C3.2, pek-1, inf-1, eef-1A.2, egl-45, pab-1

Diagram labels: Initiation; Elongation; Termination; Binds aminoacyl-tRNA; Translocation; 60S Subunit; Guanine Nucleotide Exchange; 40S Subunit; Recruitment of 43S; Pre-initiation Complex; and first peptide bond; scanning; Cap Binding Complex; mRNA; AAAAAAAAAAAAAAA
Notes on components:
- EIF2AK2: now E2K2_HUMAN
- EIF4G1: TrEMBL accession number O43177 refers to same protein.
References:
- Rhoads, R. E. et al. (2006) Mechanism and regulation of translation in C. elegans WormBook, ed. The C. elegans Research Community, WormBook, doi/10.1895/wormbook.1.63.1. DOI 10.1895/wormbook.1.63.1